Reaction: (R)-glycerate + phosphate = (2R)-2-phosphoglycerate + H2O
Mass and charge balanced.
Compounds:
- (R)-glycerate (MNXM1136254; chebi:16659), C3H5O4, charge -1, SMILES O=C([O-])[C@H](O)CO
- phosphate (MNXM9; chebi:43474), HO4P, charge -2, SMILES [H]OP(=O)([O-])[O-]
- (2R)-2-phosphoglycerate (MNXM275; chebi:58289), C3H4O7P, charge -3, SMILES O=C([O-])[C@@H](CO)OP(=O)([O-])[O-]
- H2O (WATER; mnx:WATER), H2O, charge 0, SMILES [H]O[H]

The same reaction in each source database:
- KEGG: 2-Phospho-D-glycerate + H2O <=> D-Glycerate + Orthophosphate
- MetaCyc: H2O + 2-phospho-D-glycerate => D-glycerate + phosphate
- Rhea: (2R)-2-phosphoglycerate + H2O = (R)-glycerate + phosphate
- SABIO-RK: 2-Phospho-D-glycerate + H2O = Phosphate + D-Glycerate
- ModelSEED: H2O + 2-Phospho-D-glycerate = Phosphate + Glycerate

Names: D-glycerate-2-phosphate phosphohydrolase; D-Glycerate-2-phosphate phosphohydrolase; D-2-phosphoglycerate phosphatase; R01748; glycerophosphate phosphatase; phosphoglycerate phosphatase; acid phosphatase
EC numbers: 3.1.3.2 (acid phosphatase); 3.1.3.20 (phosphoglycerate phosphatase)
Source identifiers: KEGG R01748, MetaCyc PHOSPHOGLYCERATE-PHOSPHATASE-RXN, Rhea 21156, SABIO-RK 1851, ModelSEED rxn01282
MetaNetX MNXR107152
